MTG1 (mitochondrial GTPase 1 homolog (S. cerevisiae))
Signalling relations curated in SPIKE. Organism: Homo sapiens.

- Interacts with: PRNP [PMID 18482256]; STRN4 (Y2H) [PMID 16169070]